MNXR151669: thiosulfate:cyanide sulfurtranserase

Reaction: thiosulfate + cyanide = thiocyanate + H(+) + sulfite
Mass and charge balanced.
Compounds:
- thiosulfate (MNXM1094289; chebi:33542), HO3S2, charge -1, SMILES [H]SS(=O)(=O)[O-]
- cyanide (MNXM1107738; chebi:17514), CN, charge -1, SMILES [C-]#N
- thiocyanate (MNXM1363636; chebi:18022), CNS, charge -1, SMILES N#C[S-]
- H(+) (MNXM1; mnx:PROTON), H, charge 1, SMILES [H+]
- sulfite (MNXM726339; chebi:17359), O3S, charge -2, SMILES O=S([O-])[O-]
EC numbers: 2.8.1.1 (thiosulfate sulfurtransferase)

The same reaction in each source database:
- KEGG R01931 (thiosulfate:cyanide sulfurtranserase): Thiosulfate + Cyanide ion <=> Sulfite + Thiocyanate
- SABIO-RK 7692: Cyanide + Thiosulfate = Sulfite + Thiocyanate
